L-3-cyclohex-2'-enylalanine (cpd23533) in ModelSEED biochemistry

formula C9H15NO2, charge 0, mass 169.0; SMILES [NH3+][C@@H](C[C@H]1C=CCCC1)C(=O)[O-]; InChIKey FKVPHUGFNJWBDU-YUMQZZPRSA-N

MetaCyc CPD-12684

Formed in:
- H+ + Aminated-Amine-Donors + 3-[(1S)-cyclohex-3-en-1-yl)]-2-oxopropanoate <=> L-3-cyclohex-2'-enylalanine + Deaminated-Amine-Donors (rxn22081, EC 2.6.1.-)
Consumed in:
- Acetyl-CoA + chloroethylmalonyl-CoA + L-3-cyclohex-2'-enylalanine => 2 CoA + CO2 + H+ + Salinosporamide_A (rxn22082)
- Acetyl-CoA + H+ + Acceptor + chloroethylmalonyl-CoA + L-3-cyclohex-2'-enylalanine <=> 2 CoA + CO2 + Salinosporamide_A + Donor-H2 (rxn48236)